HHLA1 (Homo sapiens): relations recorded in Comparative Toxicogenomics Database

HHLA1 is affected by benzo[a]pyrene [PMID 27901495].